Source: MetaCyc pathway diagram

Processes:
1. a [glycerolipid]-oleate + SAM => H+ + SAH + a [glycerolipid]-dihydrosterculate
   catalysed by: cyclopropane synthase (needs or is activated by oleoyl-CoA) (inhibited by oleoyl-CoA)
2. O2 + A(H2) + a [glycerolipid]-dihydrosterculate => 2 H2O + a [glycerolipid]-sterculate + A

Pathway name: sterculate biosynthesis

Identifier: PWY-4942
